Pathway: dTTP biosynthesis
Organism: Methanothermobacter thermautotrophicus (strain ATCC 29096 / DSM 1053 / JCM 10044 / NBRC 100330 / Delta H) (Methanobacterium thermoautotrophicum)

Class: Pyrimidine metabolism

Member: Putative thymidylate synthase, gene thyA (MTH_774), UniProt O26868, EC 2.1.1.-
  Location: Cytoplasm
  Function: May catalyze the biosynthesis of dTMP using an unknown cosubstrate.
  Evidence for the pathway: by sequence model
